PP6 holoenzyme
Homo sapiens, CORUM

Synonyms: ANKRD28-ANKRD44-ANKRD52-PPP6C-PPP6R1-PPP6R2-PPP6R3-IGBP1 complex
Functions: regulation of mitotic cell cycle
Cell line: HeLa cells
Purification: mass spectrometry studies of complexes; molecular sieving
Reference: PMID 21187329

Subunits (8):
- ANKRD28 (ankyrin repeat domain 28): Serine/threonine-protein phosphatase 6 regulatory ankyrin repeat subunit A
- ANKRD44 (ankyrin repeat domain 44): Serine/threonine-protein phosphatase 6 regulatory ankyrin repeat subunit B
- ANKRD52 (ankyrin repeat domain 52): Serine/threonine-protein phosphatase 6 regulatory ankyrin repeat subunit C
- IGBP1 (immunoglobulin binding protein 1): Immunoglobulin-binding protein 1
- PPP6C (protein phosphatase 6 catalytic subunit): Serine/threonine-protein phosphatase 6 catalytic subunit
- PPP6R1 (protein phosphatase 6 regulatory subunit 1): Serine/threonine-protein phosphatase 6 regulatory subunit 1
- PPP6R2 (protein phosphatase 6 regulatory subunit 2): Serine/threonine-protein phosphatase 6 regulatory subunit 2
- PPP6R3 (protein phosphatase 6 regulatory subunit 3): Serine/threonine-protein phosphatase 6 regulatory subunit 3
